Smallbone2013 - Yeast metabolic model with modular rate law, merged with Pritchard 2002 (BioModels BIOMD0000000473): Fructose and mannose metabolism
Organism: Saccharomyces cerevisiae S288C
2 reactions.
The model assigns no subsystems; reactions are grouped by the KEGG pathway of their KEGG reaction, so a group may be only a fragment of its pathway.

1. phosphomannomutase
   D-mannose 6-phosphate <-> D-mannose 1-phosphate  (cell)
   KEGG R01818

2. mannose-1-phosphate guanylyltransferase
   D-mannose 1-phosphate + GTP <-> diphosphate + GDP-alpha-D-mannose  (cell)
   KEGG R00885